MNXR172878: malate dehydrogenase (oxaloacetate-decarboxylating) (NADP(+))

Reaction: Bromopyruvate + Malic enzyme = Enzyme-ligand complex
Not balanced or not checked.
Compounds:
- Bromopyruvate (MNXM1100209; sabiorkM:31146)
- Malic enzyme (MNXM1100210; sabiorkM:31147)
- Enzyme-ligand complex (MNXM162296; sabiorkM:29030)
EC numbers: 1.1.1.40 (malate dehydrogenase (oxaloacetate-decarboxylating) (NADP(+)))

The same reaction in each source database:
- SABIO-RK 15104: Bromopyruvate + Malic enzyme = Enzyme-ligand complex
